Theobromine
Bos taurus, Comparative Toxicogenomics Database, MeSH D013805

Interactions in context:
- Theobromine inhibits the reaction [gamma-Aminobutyric Acid results in increased activity of [GABRA1 protein binds to GABRB1 protein]] (PMID 14664509)
